Map2k6 (mitogen-activated protein kinase kinase 6)
Mus musculus, PhosphoSitePlus regulatory sites

Protein type: EC 2.7.12.2; KINASE; Kinase, protein; Protein kinase, STE; Protein kinase, dual-specificity (non-receptor)
UniProt: P70236

Modified sites with a known effect (1):
- T211 phosphorylation: LVDSVAKtIDAGCKP | domain Pkinase | function: enzymatic activity, inhibited; phosphorylation | note: induces HSP27 phosphorylation and inhibits CerS1 activity | PMID 37689067
